MNXR171096: reaction in the MetaNetX namespace

Reaction: D-glucose + lithocholate = beta-D-glucosyl-(1->3)-O-lithocholate + H2O
Mass and charge balanced.

The same reaction in each source database:
- Rhea 58344: beta-D-glucosyl-(1->3)-O-lithocholate + H2O = lithocholate + D-glucose
